Curated chemical-gene interactions, Comparative Toxicogenomics Database
Organism: Homo sapiens

Interactions in context:
- the compound binds to and results in decreased activity of DRD2 protein (PMID 20580787)
- the compound inhibits the reaction [Quinpirole binds to and results in increased activity of DRD2 protein] (PMID 20580787)
- the compound binds to and results in increased activity of HTR1A protein (PMID 20580787)
- [the compound binds to and results in increased activity of HTR1A protein] inhibits the reaction [Colforsin results in increased abundance of Cyclic AMP] (PMID 20580787)

Compound: JB-788 (MeSH C554161)
